sauchinone
Rattus norvegicus, Comparative Toxicogenomics Database, MeSH C410958

Interactions in context:
- sauchinone inhibits the reaction [IFNG protein results in increased phosphorylation of STAT5A protein] (PMID 21167929)
- sauchinone inhibits the reaction [IFNG protein results in increased phosphorylation of STAT5B protein] (PMID 21167929)
- sauchinone inhibits the reaction [IL1B protein results in increased phosphorylation of STAT5A protein] (PMID 21167929)
- sauchinone inhibits the reaction [IL1B protein results in increased phosphorylation of STAT5B protein] (PMID 21167929)
